sarpogrelate
Sus scrofa, Comparative Toxicogenomics Database, MeSH C064294

Interactions in context:
- sarpogrelate inhibits the reaction [Serotonin results in increased expression of FOS mRNA] (PMID 11426759)
- sarpogrelate inhibits the reaction [Serotonin results in increased expression of FOS protein] (PMID 11426759)
- sarpogrelate inhibits the reaction [Serotonin results in increased expression of JUN mRNA] (PMID 11426759)
- sarpogrelate inhibits the reaction [Serotonin results in increased expression of JUN protein] (PMID 11426759)
- sarpogrelate inhibits the reaction [Serotonin results in increased phosphorylation of MAPK1 protein] (PMID 11426759)
- sarpogrelate inhibits the reaction [Serotonin results in increased phosphorylation of MAPK3 protein] (PMID 11426759)

Effects on cell and tissue processes:
- sarpogrelate inhibits the reaction [Serotonin results in increased positive regulation of vascular associated smooth muscle cell proliferation], in Coronary Vessels, Myocytes, Smooth Muscle, Cells, Cultured (PMID 11426759)
